Reaction: Cypemycin-N-terminal-L-alanine (MNXM1091366) + 2 S-adenosyl-L-methionine (MNXM1363767) = 2 S-adenosyl-L-homocysteine (MNXM1102167) + N,N-dimethyl-L-alaniniumyl group (MNXM147166)
Not balanced or not checked.
Compounds:
- Cypemycin-N-terminal-L-alanine (MNXM1091366; seedM:cpd36101), C3H7NO*, charge 1, SMILES [*]C(=O)[C@H](C)[NH3+]
- S-adenosyl-L-methionine (MNXM1363767; chebi:59789), C15H23N6O5S, charge 1, SMILES C[S+](CC[C@H]([NH3+])C(=O)[O-])C[C@H]1O[C@@H](N2C=NC3=C2N=CN=C3N)[C@H](O)[C@@H]1O
- S-adenosyl-L-homocysteine (MNXM1102167; chebi:57856), C14H20N6O5S, charge 0, SMILES NC1=NC=NC2=C1N=CN2[C@@H]1O[C@H](CSCC[C@H]([NH3+])C(=O)[O-])[C@@H](O)[C@H]1O
- N,N-dimethyl-L-alaniniumyl group (MNXM147166; chebi:76915), C5H11NO*, charge 1, SMILES [*]C(=O)[C@H](C)[NH+](C)C

The same reaction in each source database:
- ModelSEED: 2 S-Adenosyl-L-methionine + Cypemycin-N-terminal-L-alanine = 2 S-Adenosyl-homocysteine + 3 H+ + Cypemycin-N-terminal-dimethylalanine

Names: cypemycin N-terminal methyltransferase
EC numbers: 2.1.1.301 (cypemycin N-terminal methyltransferase)
Source identifiers: ModelSEED rxn45016
MetaNetX MNXR186053
